GINsim logical model, repository aurelien-naldi/notebooks: Hernandez_TcellCheckPoints_13april2020 (part 1 of 3)

Publication: PMID 23860253

Nodes starting with "i_" are input nodes and serve to compute stable states.
Nodes starting with "f_" are fixed values and should be reduced as they are not important in a first time for the stable states computation.

##########
Quality check:

- If there is no input except LCK, it auto-phosphorylates uniquely on Y394: pY394LCK becomes active.

- LCK phosphorylated on any site is stable, even if Y394 always gets auto-phosphorylated.

- If CSK is active and then turned off (LCK on, no negative effect on pY505LCK), there are two stable states where pY505LCK is on and off in the same simulation, depending on whether CSK had time or not to have an effect on pY505LCK before its de-activation.

##########
Observations

- LCK/PTPN6/ERK1 feedbacks: the only way to have multistability compatible with an incoherent feedforward loop is by rendering activated PTPN6 insensitive to the consequence of LCK inactivation (add a positive feedback loop on PTPN6).

- At resting steady state, if the simulation starts with non-null Calcium_cyt, it stays because mitochondria is set to 1. Mitochondria should be depending on the cytoskeleton remodelling in one way or another to avoid that. And so should be INF2.

##########
Open questions

- Merge TCRalphabeta and pTCR? This will create additional cycles (thus multistability) in the proximal signalling module with PTPN22, LCKactivity,...

- Need to read and include Davidson, D., Zhong, M. C., Pandolfi, P. P., Bolland, S., Xavier, R. J., Seed, B., Li, X., Gu, H. and Veillette, A. (2016) ‘The Csk-Associated Adaptor PAG Inhibits Effector T Cell Activation in Cooperation with Phosphatase PTPN22 and Dok Adaptors’, Cell Reports, 17(10), pp. 2776–2788. doi: 10.1016/j.celrep.2016.11.035. Especially, check when/how is PTPN22 active on relatively to LCK and LIME1.

##########
LCK module

Answered questions:
* Is it possible to have pS59 phosphorylation without prior pY394 ? Yes.
* Does pS59 on SH2 domain of LCK disrupt binding of:
- PTPN6? Yes, see PMID:12577055.
- PTPN22? Unknown.
- PTPRC? Unknown.
* In a LCK/LIME1/CSK complex, can other phosphatases act on LCK? 
- CSK and LCK bind LIME1 through their SH2 domains (PMID:23931554). 
- PTPN22 binds CSK on its SH3 domain (PMID:23931554). So, a priori, yes? But this hypothesis conpletely dirsupts the model!
- PTPN6 binds LCK on its SH2 domain (PMID:23931554) (and is disrupted by S59 phosphorylation). So, no, PTPN6 binding would be prevented by in-place LIME1 binding.
- PTPRC binds the SH2 domain of LCK (PMID:23931554) (and is physically excluded from micro-clusters formed after TCR triggering (PMID:23931554)). So, no.

##########
CD28 co-stimulation

If no co-stimulation, PP2A is still active because still bound to CD28.
Does PP2A have an effect on ZAP70?
If yes, how is it possible that NFAT (and DGKA) becomes active if the signal is stopped at ZAP70 activation step?

##########
Calcium module

Following TCR engagement:
- Calcium influx happens whithin seconds (PMID:23860253)
- Cytoskeleton needs elevated calcium for actin rearrangements (PMID:23860253) and vice-versa.

See calcium module sub-model.

##########
Apoptosis

APAF1 is an input. How do we decide when it becomes activated?
Same question for BBC3.


Species
- i_pMHCII_binding: levels 0-1; fixed
- i_pMHCII_agonist: levels 0-1; fixed
- i_pMHCII_dose: levels 0-1; fixed
- i_pMHCII_affinity: levels 0-1; fixed
- TCRalphabeta: levels 0-1
- pTCR: levels 0-1
- i_CD80: levels 0-1; fixed. Name:T-lymphocyte activation antigen CD80, CD_antigen:CD8 Alternative name(s):Activation B7-1 antigen, BB1, CTLA-4 counter-receptor B7.1 (B7) Gene:CD80 (CD28LG, CD28LG1, LAB7) UniProt:P33681 HUGO:CD80 HGNC:1700 . ISBN:9780323222754 Abbas,...,Pillai 2012 (Book) Cited for: CD80 forms dimers Cited for: CD80 is induced late after APC activation . PMID:23470321 Chen,Flies 2013 (Review) Cited for: CD80 is a ligand for CD28 Cited for: CD28 and CTLA4 can bind CD80, CD86 and ICOSLG Cited for: CD28 and CTLA4 can bind with CD80/CD86 and ICOSLG in the same time Cited for: CD86 is constitutively expressed
- i_CD86: levels 0-1; fixed. Name:T-lymphocyte activation antigen CD86, CD_antigen:CD86 Alternative name(s):Activation B7-2 antigen, B70, BU63, CTLA-4 counter-receptor B7.2, UN-1 Gene:CD86 (CD28LG2) UniProt:P42081 HUGO:CD86 HGNC:1705 . ISBN:9780323222754 Abbas,...,Pillai 2012 (Book) Cited for: CD86 exists as monomer  Cited for: CD86 is induced immediately after APC activation . PMID:23470321 Chen,Flies 2013 (Review) Cited for: CD86 is a ligand for CD28 Cited for: CD28 and CTLA4 can bind CD80, CD86 and ICOSLG  Cited for: CD28 and CTLA4 can bind with CD80/CD86 and ICOSLG in the same time Cited for: CD86 is constitutively ex
- CD28: levels 0-1. CD_antigen:CD28 Name:T-cell-specific surface glycoprotein CD28 Alternative name(s):TP44 Gene:CD28 UniProt:P10747 HUGO:CD28 HGNC:1653 . PMID:11828322 Holdorf,...,Shaw 2002 Cited for: TCR crosslinking alone not sufficient for LCK autophosphorylation Cited for: PTPRC not involved in preventing LCK autophosphorylation after TCR cross-linking Cited for: CD4 and CD28 cooperate to induce LCK autophosphorylation . PMID:17722974 Saez-Rodriguez,...,Schraven 2007 (Model) Cited for: CD28 stimulation induces JNK activation independently of PI3K  . ISBN:9780781765190 Paul 2008 Fundamental immunology 6th ed
- CTLA4: levels 0-1
- IDO_DC: levels 0-1
- i_ICOSLG: levels 0-1; fixed. Name:ICOS ligand Alternative name(s):B7 homolog 2 (B7-H2), B7-like protein Gl50, B7-related protein 1 (B7RP-1) CD_antigen: CD275 Gene:ICOSLG (B7H2, B7RP1, ICOSL, KIAA0653) UniProt:O75144 HUGO:ICOSLG HGNC:17087 . PMID:23470321 Chen,Flies 2013 (Review) +Cited for: ICOSLG binds ICOS +Cited for: ICOSLG is the only ligand for ICOS +Cited for: CD28 and CTLA4 can bind CD80, CD86 and ICOSLG Cited for: ICOS binds ICOSLG with higher affinity than CD28 or CTLA4 Cited for: CD28 and CTLA4 can bind with CD80/CD86 and ICOSLG in the same time
- ICOS: levels 0-1. Name:Inducible T-cell costimulator Alternative name(s):Activation-inducible lymphocyte immunomediatory molecule CD_antigen: CD278 Gene:ICOS (AILIM) UniProt:Q9Y6W8 HUGO:ICOS HGNC:5351 . PMID:19426218 Riley 2009 (Review) -Cited for: ICOS forms homodimers . ISBN:9780323222754 Abbas,...,Pillai 2012 (Book) -Cited for: ICOS is needed for Tfh development . PMID:23470321 Chen,Flies 2013 (Review) +Cited for: ICOS binds PI3K complex +Cited for: ICOS doesn't bind GRB2 +Cited for: ICOS doesn't bind LCK -Cited for: ICOS doesn't induce IL2 production as much as CD28 +Cited for: ICOSLG binds ICOS +Cited for:
- i_CD5: levels 0-1; fixed
- i_ALCAM: levels 0-1; fixed
- CD6: levels 0-1
- i_CD274: levels 0-1; fixed
- i_PDCD1LG2: levels 0-1; fixed
- PDCD1: levels 0-1
- i_TNFRSF14: levels 0-1; fixed. CD_antigen: CD270 Name:Tumor necrosis factor receptor superfamily member 14 Alternative name(s):Herpes virus entry mediator A, (Herpesvirus entry mediator A, HveA), Tumor necrosis factor receptor-like 2 (TR2) Gene:TNFRSF14 (HVEA, HVEM), ORF Names:UNQ329/PRO509 UniProt:Q92956 HUGO:TNFRSF14 HGNC:11912 . "[TNFRSF14] Receptor for BTLA. Receptor for TNFSF14/LIGHT and homotrimeric TNFSF1/lymphotoxin-alpha." TNFRSF14 UniProt Function (09/08/2016) . PMID:23470321 Chen,Flies 2013 (Review) +Cited for: BTLA binds TNFRSF14 -Cited for: TNFRSF14 is expressed by naive T cells -Cited for: TNFRSF14 is down-reg
- BTLA: levels 0-1. CD_antigen: CD272 Name:B- and T-lymphocyte attenuator Alternative name(s):B- and T-lymphocyte-associated protein Gene:BTLA UniProt:Q7Z6A9 HUGO:BTLA HGNC:21087 .
- i_LGALS9: levels 0-1; fixed
- TIM3: levels 0-1
- i_OX40L: levels 0-1; fixed
- OX40: levels 0-1
- i_cAMP: levels 0-1
- PKA: levels 0-1. Description: when inactive, a tetramer made out of 2 regulatory subunits and 2 catalytic subunits. cAMP binds the regulatory subunits, freeing the catalytic units. .
- CD4: levels 0-1. CD4 ligation event. . Name:T-cell surface glycoprotein CD4, CD_antigen:CD4 Alternative name(s):T-cell surface antigen T4/Leu-3 Gene:CD4 UniProt:P01730 HUGO:CD4 HGNC:1678 . PMID:3262426 Veillette,...,Bolen 1988 (Research article) Cited for: CD4 and LCK bind in mouse T cells . PMID:2455897 Rudd,...,Schlossman 1989 (Research article) Cited for: CD4 and LCK bind in human T cells Cited for: LCK bound to CD4 is catalytically active  . PMID:11828322 Holdorf,...,Shaw 2002 Cited for: CD4 and CD28 cooperate to induce LCK autophosphorylation . PMID:12876557 Rudd,Schneider 2003 Cited for: CD4 and MHC bind
- f_MAL: levels 0-1. Name:Myelin and lymphocyte protein Alternative name(s):T-lymphocyte maturation-associated protein Gene:MAL UniProt:P21145 HUGO:MAL HGNC:6817 . "Could be an important component in vesicular trafficking cycling between the Golgi complex and the apical plasma membrane." MAL UniProt Function (07/03/2017) . PMID:23931554 Ventimiglia,Alonso 2013 (Review) Cited for: MAL transports LCK to the plasma membrane  Cited for: MAL translocates from recycling endosome
- f_UNC119: levels 0-1. Name:Protein unc-119 homolog A Alternative name(s):Retinal protein 4 (hRG4) Gene:UNC119 (RG4) UniProt:Q13432 HUGO:UNC119 HGNC:12565 . PMID:23931554 Ventimiglia,Alonso 2013 (Review) Cited for: UNC119 targets LCK to the plasma membrane Cited for: UNC119 targets FYN to the plasma membrane
- f_RAB11A: levels 0-1. Name:Ras-related protein Rab-11A (Rab-11) Alternative name(s):YL8 Gene:RAB11A (RAB11) UniProt:P62491 HUGO:RAB11A HGNC:9760 . RAB11A "Translocates with RAB11FIP2 from the vesicles of the endocytic recycling compartment (ERC) to the plasma membrane (PubMed:11994279)." RAB11A UniProt Subcellular location (07/03/2017) . PMID:23931554 Ventimiglia,Alonso 2013 (Review) Cited for: RAB11A targets LCK to the plasma membrane
- f_PTPRJ: levels 0-1
- 14-3-3: symbol f_14_3_3; levels 0-1
- f_PRKDC: levels 0-1
- f_MDM2: levels 0-1
- f_NCKAP1L: levels 0-1. Name:Nck-associated protein 1-like Alternative name(s):Hematopoietic protein 1, Membrane-associated protein HEM-1 Gene:NCKAP1L (HEM1) UniProt:P55160 HUGO:NCKAP1L HGNC:4862 . PMID:19290927 Gu,...,Pendergast 2009 Cited for: WASF2 and NCKAP1L bind . PMID:20969869 Park,...,Iritani 2010 (Review) Cited for: WAVE complex composition
- f_NCKAP1: levels 0-1. Name:Nck-associated protein 1 (NAP 1) Alternative name(s):Membrane-associated protein HEM-2, p125Nap1 Gene:NCKAP1 (HEM2, KIAA0587, NAP1) UniProt:Q9Y2A7 HUGO:NCKAP1 HGNC:7666 . [NCKAP1] "Part of the WAVE complex that regulates lamellipodia formation. The WAVE complex regulates actin filament reorganization via its interaction with the Arp2/3 complex. Actin remodeling activity is regulated by RAC1." NCKAP1 UniProt Function (15/03/2017) . PMID:19290927 Gu,...,Pendergast 2009 Cited for: WASF2 and NCKAP1 bind Cited for: NCKAP1L or NCKAP1 in the WAVE complex . PMID:20969869 Park,...,Iritani 2010 (Re
- f_BAIAP2: levels 0-1. Name:Brain-specific angiogenesis inhibitor 1-associated protein 2 (BAI-associated protein 2, BAI1-associated protein 2, Protein BAP2) Alternative name(s):Fas ligand-associated factor 3 (FLAF3), Insulin receptor substrate p53/p58 (IRS-58, IRSp53/58), Insulin receptor substrate protein of 53 kDa (IRSp53, Insulin receptor substrate p53) Gene:BAIAP2 UniProt:Q9UQB8 HUGO:BAIAP2 HGNC:947 . PMID:20969869 Park,...,Iritani 2010 (Review) Cited for: WAVE complex activated by BAIAP2 Cited for: BAIAP2 localizes WAVE to the plasma membrane
- f_CYFIP1: levels 0-1. Name:Cytoplasmic FMR1-interacting protein 1 Alternative name(s):Specifically Rac1-associated protein 1 (Sra-1), p140sra-1 Gene:CYFIP1 (KIAA0068) UniProt:Q7L576 HUGO:CYFIP1 HGNC:13759 . PMID:19290927 Gu,...,Pendergast 2009 Cited for: WASF2 and CYFIP1 bind  . PMID:20969869 Park,...,Iritani 2010 (Review) Cited for: WAVE complex composition
- f_BRK1: levels 0-1. Name: Protein BRICK1 (BRK1) Gene:BRK1, C3orf10 (ORF Names:HSPC300, MDS027) UniProt:Q8WUW1 HUGO:BRK1 HGNC:23057 . PMID:20969869 Park,...,Iritani 2010 (Review) Cited for: WAVE complex composition
- f_WASF2: levels 0-1. Name:Wiskott-Aldrich syndrome protein family member 2 (WASP family protein member 2) Alternative name(s):Protein WAVE-2, Verprolin homology domain-containing protein 2 Gene:WASF2 (WAVE2) UniProt:Q9Y6W5 HUGO:WASF2 HGNC:12733 . PMID:17259969 Billadeau,...,Gomez 2007 (Review) Cited for: WASF2 activates CRAC channels . PMID:19290927 Gu,...,Pendergast 2009 Cited for: ABL1 and WASF2 bind  Cited for: WASF2 binds RAC1 and ARP2/3 Cited for: WASF2 and CYFIP1 bind Cited for: WASF2 and NCKAP1L bind Cited for: WASF2 and NCKAP1 bind  Cited for: WASF2 and ABI1 bind Cited for: WASF2 and ABI2 bind  . PMID:1938
- f_ABI1: levels 0-1. Name:Abl interactor 1 Alternative name(s):Abelson interactor 1 (Abi-1), Abl-binding protein 4 (AblBP4), Eps8 SH3 domain-binding protein (Eps8-binding protein), Nap1-binding protein (Nap1BP), Spectrin SH3 domain-binding protein 1, e3B1 Gene:ABI1 (SSH3BP1) UniProt:Q8IZP0 HUGO:ABI1 HGNC:11320 . PMID:19290927 Gu,...,Pendergast 2009 Cited for: WASF2 and ABI1 bind Cited for: ABI1 in the WAVE complex . PMID:20969869 Park,...,Iritani 2010 (Review) Cited for: WAVE complex composition
- f_ABI2: levels 0-1. Name:Abl interactor 2 Alternative name(s):Abelson interactor 2 (Abi-2), Abl-binding protein 3 (AblBP3), Arg-binding protein 1 (ArgBP1) Gene:ABI2 (ARGBPIA) UniProt:Q9NYB9 HUGO:ABI2 HGNC:24011 . PMID:19290927 Gu,...,Pendergast 2009 Cited for: WASF2 and ABI2 bind Cited for: ABI2 in the WAVE complex . PMID:20969869 Park,...,Iritani 2010 (Review) Cited for: WAVE complex composition
- f_ACTR2: levels 0-1. Name:Actin-related protein 2 Alternative name(s):Actin-like protein 2 Gene:ACTR2 (ARP2) UniProt:P61160 HUGO:ACTR2 HGNC:169 . PMID:19290927 Gu,...,Pendergast 2009 (Review) Cited for: WASF2 binds RAC1 and ARP2/3 . PMID:19386893 Huse 2009 (Graphical review) Cited for: RAC1 activates ARP2/3 through the WAVE complex Cited for: CDC42 activates ARP2/3 through WAS . PMID:20610546 Balagopalan,...,Sommers 2010 (Review) Cited for: Activated WAS binds ARP2/3 . PMID:20969869 Park,...,Iritani 2010 (Review) Cited for: Arp2/3 polymerises Actin
- f_ACTR3: levels 0-1. Species (id=s1588, name=ARP3; TCR_activation_Celine_Hernandez_2.xml)  Protein (id=pr163, name=ARP3) Name:Actin-related protein 3 Alternative name(s):Actin-like protein 3 Gene:ACTR3 (ARP3) UniProt:P61158 HUGO:ACTR3 HGNC:170 . PMID:19290927 Gu,...,Pendergast 2009 (Review) Cited for: WASF2 binds RAC1 and ARP2/3 . PMID:19386893 Huse 2009 (Graphical review) Cited for: RAC1 activates ARP2/3 through the WAVE complex Cited for: CDC42 activates ARP2/3 through WAS . PMID:20610546 Balagopalan,...,Sommers 2010 (Review) Cited for: Activated WAS binds ARP2/3 . PMID:20969869 Park,...,Iritani 2010 (Review) Ci
- f_PRDX1: levels 0-1
- f_CRACR2A: levels 0-1
- f_ROS: levels 0-1
- f_RCAN1: levels 0-1. Name:Calcipressin-1 Alternative name(s):Adapt78, Down syndrome critical region protein 1, Myocyte-enriched calcineurin-interacting protein 1 (MCIP1), Regulator of calcineurin 1 Gene:RCAN1 (ADAPT78, CSP1, DSC1, DSCR1) UniProt:P53805 HUGO:RCAN1 HGNC:3040 . "[RCAN1] Inhibits calcineurin-dependent transcriptional responses by binding to the catalytic domain of calcineurin A." RCAN1 UniProt Function (06/01/2017) . PMID:15928679 Macian 2005 (Review) +Cited for: Calcineurin activity inhibited by Calcipressin (RCAN1)
- f_CABIN1: levels 0-1. Name:Calcineurin-binding protein cabin-1 Alternative name(s):Calcineurin inhibitor (CAIN) Gene:CABIN1 (KIAA0330) UniProt:Q9Y6J0 HUGO:CABIN1 HGNC:24187 . "[CABIN1] May serve as a negative regulator of T-cell receptor (TCR) signaling via inhibition of calcineurin. Inhibition of activated calcineurin is dependent on both PKC and calcium signals." CABIN1 UniProt Function (10/11/2016) . PMID:15928679 Macian 2005 (Review) +Cited for: Calcineurin activity inhibited by CABIN1
- f_AKAP5: levels 0-1. Name:A-kinase anchor protein 5 (AKAP-5) Alternative name(s):A-kinase anchor protein 79 kDa (AKAP 79), H21, cAMP-dependent protein kinase regulatory subunit II high affinity-binding protein Gene:AKAP5 (AKAP79) UniProt:P24588 HUGO:AKAP5 HGNC:375 . PMID:9765270 Kashishian,...,Lai 1998 Cited for: AKAP5 inhibits NFAT activation CEH: Could it be that overexpression saturates binding to Orai1 with non-calcineurin-bound AKAP5? . PMID:15928679 Macian 2005 (Review) Cited for: Calcineurin activity inhibited by AKAP5 . PMID:26400989 Prakriya,Lewis 2015 (Review) Cited for: AKAP5 localizes Calcineurin close
- f_BBC3: levels 0-1
- f_APAF1: levels 0-1
- f_DEPTOR: levels 0-1
- f_RICTOR: levels 0-1
- f_MLST8: levels 0-1
- f_MTOR: levels 0-1
- f_Glucose: levels 0-1
- MAP2K6: levels 0-1
- f_DUSP2: levels 0-1
- f_DUSP4: levels 0-1
- DUSP5: levels 0-1
- f_DUSP6: levels 0-1
- f_DUSP10: levels 0-1
- f_DUSP22: levels 0-1
- f_Axin1: levels 0-1
- f_SMAD3: levels 0-1
- f_Th1: levels 0-1
- f_BAT3: levels 0-1
- INF2: levels 0-1. Name:Inverted formin-2 Alternative name(s):HBEBP2-binding protein C Gene:INF2 (C14orf151, C14orf173) UniProt:Q27J81 HUGO:INF2 HGNC:23791 . PMID:23931554 Ventimiglia,Alonso 2013 (Review) Cited for: MAL uses INF2 to target LCK to the plasma membrane  Cited for: CDC42 bind INF2 Cited for: CDC42 regulates LCK transport  Cited for: RAC1 bind INF2 Cited for: RAC1 regulates LCK transport
- LCK: levels 0-1. Activation of CD4 induces localisation of bound LCK. Questions: * Is it possible to have pS59 phosphorylation without prior pY394 ? Yes. It can probably also happen in "closed" conformation (Y505 phosphorylated). * Does pS59 of LCK disrupt binding on SH2 domain of: - PTPN6? Yes, see PMID:12577055. - PTPN22? Unknown. - PTPRC? Unknown. * In a LCK/LIME1/CSK complex, can other phosphatases act on LCK?  - CSK and LCK bind LIME1 through their SH2 domains (PMID:23931554).  - PTPN22 binds CSK on its SH3 domain (PMID:23931554). So, yes. - PTPN6 binds LCK on its SH2 domain (PMID:23931554) (and is disrup
- pY505LCK: levels 0-1. LCK phosphorylated on Tyrosine 505. . PMID:14610046 Brdicková,...,Horejsí 2003 (Research article) Cited for: pY505LCK bound to LIME1 doesn't inactivate . PMID:23931554 Ventimiglia,Alonso 2013 (Review) Cited for: PTPN22/CSK complex converts active pTyr394 LCK into inactive pTyr505 LCK  . PMID:23931554 Ventimiglia,Alonso 2013 (Review) Cited for: PTPRC de-phosphorylates pTyr505 LCK Cited for: PTPRC de-phosphorylates pTyr394 LCK
- pY394LCK: levels 0-1. LCK phosphorylated on Tyrosine 394. To check: interaction between PTPN22 and LIME1. Here: LIME1 makes PTPN22 inefficient (inhibition of LIME1 on PTPN22). . PMID:23524462 Brownlie,Zamoyska 2013 (Review) Cited for: LCK auto-phosphorylates on Tyr394 Cited for: FYN phosphorylates LCK on Tyr394 Cited for: PTPRC dephosphorylates LCK on Tyr394 Cited for: PTPN22 dephosphorylates LCK on Tyr394 Cited for: PTPN6 dephosphorylates LCK on Tyr394 . PMID:23931554 Ventimiglia,Alonso 2013 (Review) Cited for: PTPN22/CSK complex converts active pTyr394 LCK into inactive pTyr505 LCK  Cited for: PTPRC de-phosphoryl
- pS59LCK: levels 0-1. PMID:8114715 Lorenz,...,Neel 1994 (Research article) Cited for: PTPN6 phosphorylated on Y564 by LCK in Lck-overexpressing lymphoma cell line LSTRA Cited by: PMID:17291189 Pao,..,Neel 2007 . PMID:7597029 Joung,...,Shin 1995 (Research article) Cited for: First description of S59 effect Cited for: LCK phosphorylated on S59 by ERK protects it from phosphotyrosyl proteins in Jurkat T cells Cited for: LCK phosphorylated on S59 by ERK protects it from phosphotyrosyl proteins in Hela CD4+ cells Cited by: PMID:17291189 Pao,..,Neel 2007  . PMID:12577055 Stefanová,...,Germain 2003 (Research article) Cite
- LCK_activity: levels 0-1. Activity level of LCK. Depends on phosphorylation profile. . Name:Tyrosine-protein kinase Lck (LCK) (EC:2.7.10.2) Alternative name(s):Leukocyte C-terminal Src kinase (LSK), Lymphocyte cell-specific protein-tyrosine kinase, Protein YT16, Proto-oncogene Lck, T cell-specific protein-tyrosine kinase, p56-LCK, Lymphocyte-specific c-src family protein tyrosine kinase Gene:LCK UniProt:P06239 HUGO:LCK HGNC:6524 . PMID:3262426 Veillette,...,Bolen 1988 (Research article) Cited for: CD4 and LCK bind in mouse T cells . PMID:2455897 Rudd,...,Schlossman 1989 (Research article) Cited for: CD4 and LCK bind in
- CSK: levels 0-1. NB: need to read and include Davidson, D., Zhong, M. C., Pandolfi, P. P., Bolland, S., Xavier, R. J., Seed, B., Li, X., Gu, H. and Veillette, A. (2016) ‘The Csk-Associated Adaptor PAG Inhibits Effector T Cell Activation in Cooperation with Phosphatase PTPN22 and Dok Adaptors’, Cell Reports, 17(10), pp. 2776–2788. doi: 10.1016/j.celrep.2016.11.035. . Name:Tyrosine-protein kinase CSK (EC:2.7.10.2) Alternative name(s):C-Src kinase, Protein-tyrosine kinase CYL Gene:CSK UniProt:P41240 HUGO:CSK HGNC:2444 . PMID:10790433 Brdicka,...,Schraven 2000 (Research article) Cited for: pPAG1 and CSK bind  Cite
- PAG1: levels 0-1. PAG1.  Phosphorylated and thus active in unstimulated cells, able to recruit CSK to the lipid raft. Hypothesis: TCR activation de-phosphorylates PAG1 (by which phosphatase??), releasing CSK. . Name:Phosphoprotein associated with glycosphingolipid-enriched microdomains 1 Alternative name(s):Csk-binding protein, Transmembrane adapter protein PAG, Transmembrane phosphoprotein Cbp Gene:PAG1 (CBP, PAG) UniProt:Q9NWQ8 HUGO:PAG1 HGNC:30043 . "[PAG1] Promotes CSK activation and recruitment to lipid rafts, which results in LCK inhibition. Inhibits immunological synapse formation by preventing dynamic a
- LIME1: levels 0-1
- PTPN6: levels 0-1
- PTPN22: levels 0-1. Name: Tyrosine-protein phosphatase non-receptor type 22 (PTPN22) (EC:3.1.3.48) Alternative name(s): Hematopoietic cell protein-tyrosine phosphatase 70Z-PEP, Lymphoid phosphatase (LyP), PEST-domain phosphatase (PEP) Gene:PTPN22 (PTPN8) UniProt:Q9Y2R2 HUGO:PTPN22 HGNC:9652 . [PTPN22] "Dephosphorylates ZAP70 at its activating 'Tyr-493' residue (PubMed:16461343)." PTPN22 UniProt Function (10/11/2016) . [PTPN22] "Dephosphorylates LCK at its activating 'Tyr-394' residue (PubMed:21719704)." PTPN22 UniProt Function (10/11/2016) . [PTPN22] "Acts as negative regulator of T-cell receptor (TCR) signaling
- PTPRC: levels 0-1. CD_antigen:CD45 Name:Receptor-type tyrosine-protein phosphatase C (PTPRC) EC:3.1.3.48 Alternative name(s):Leukocyte common antigen (L-CA), T200 Gene:PTPRC (CD45) UniProt:P08575 HUGO:PTPRC HGNC:9666 . PMID:2455897 Rudd,...,Schlossman 1989 (Research article) Cited for: PTPRC is a phosphatase potentially targeting LCK . PMID:11828322 Holdorf,...,Shaw 2002 Cited for: PTPRC not involved in preventing LCK autophosphorylation after TCR cross-linking . PMID:18728635 Acuto,...,Michel 2008 (Review) Cited for: PTPRC activates LCK through de-phosphorylation of TYR505 . PMID:19290927 Gu,...,Pendergast 2009
- PTPN11: levels 0-1
- PP2A: levels 0-1
- CBL: levels 0-1. Name:E3 ubiquitin-protein ligase CBL Alternative name(s):Casitas B-lineage lymphoma proto-oncogene, Proto-oncogene c-Cbl, RING finger protein 55, Signal transduction protein CBL Gene:CBL (CBL2, RNF55) UniProt:P22681 HUGO:CBL HGNC:1541 .
- CBLB: levels 0-1
- INPP5D: levels 0-1
- FYN: levels 0-1
- ZAP70: levels 0-1. Name:Tyrosine-protein kinase ZAP-70 Gene:ZAP70 (SRK) Alternative name(s):70 kDa zeta-chain associated protein, Syk-related tyrosine kinase EC:2.7.10.2 UniProt:P43403 HUGO:ZAP70 HGNC:12858 . "[PTPN22] Dephosphorylates ZAP70 at its activating 'Tyr-493' residue (PubMed:16461343)." PTPN22 UniProt Function (10/11/2016) . PMID:17291189 Pao,..,Neel 2007 (Review) Cited for: PTPN6 targets ZAP70 . PMID:20610546 Balagopalan,...,Sommers 2010 (Review) Cited for: CBL targets ZAP70 for degradation in T cells . PMID:22981631 Kannan,...,August 2012 (Review) Cited for: CBL targets ZAP70 for degradation Cited fo
- LAT: levels 0-1
- GRB2: levels 0-1
- SOS: levels 0-1
- GAB2: levels 0-1
- GRAP2: levels 0-1
- GRAP: levels 0-1
- LCP2: levels 0-1
- ITK: levels 0-1
- SHB: levels 0-1
- TXK: levels 0-1
- MAP4K1: levels 0-1
- MAP4K3: levels 0-1. Name:Mitogen-activated protein kinase kinase kinase kinase 3 (EC:2.7.11.1) Alternative name(s):Germinal center kinase-related protein kinase (GLK), MAPK/ERK kinase kinase kinase 3 (MEK kinase kinase 3, MEKKK 3) Gene:MAP4K3 (RAB8IPL1) UniProt:Q8IVH8 HUGO:MAP4K3 HGNC:6865 .